Reaction: palmitoyl-[acyl-carrier protein],reduced-ferredoxin:oxygen oxidoreductase (6,7 cis-dehydrogenating)
KEGG reaction R11109

Equation:
Hexadecanoyl-[acp] + 2 Reduced ferredoxin + Oxygen + 2 H+ <=> (6Z)-Hexadec-6-enoyl-[acyl-carrier protein] + 2 Oxidized ferredoxin + 2 H2O

Compounds:
  H2O (C00001, H2O)
  Oxygen (C00007, O2)
  H+ (C00080, H)
  Reduced ferredoxin (C00138)
  Oxidized ferredoxin (C00139)
  Hexadecanoyl-[acp] (C05764, C16H31OSR)
  (6Z)-Hexadec-6-enoyl-[acyl-carrier protein] (C21115, C16H29OSR)

Substrate-product pairs:
  Hexadecanoyl-[acp] / (6Z)-Hexadec-6-enoyl-[acyl-carrier protein] (RC00917)

Enzymes:
  acyl-[acyl-carrier-protein] 6-desaturase (EC 1.14.19.26)

Orthologs:
  acyl-[acyl-carrier protein] desaturase (FAB2, SSI2, K03921): Arabidopsis FTM1, SSI2, AT3G02610, AT3G02620, AT3G02630, AT5G16230, AT5G16240

Cross-references:
  RHEA: 46419
